dock5 (ZFIN:ZDB-GENE-080108-4)
Organism: Danio rerio
Type: Gene Ontology causal activity model

Annotated activities:
- dock5 acts causally upstream of or within myoblast fusion [PMID 17670792]